Reaction: a reduced flavin + O2 + 2alpha-hydroxytaxusin = an oxidized flavin + 2alpha,7beta-dihydroxytaxusin + H2O
Not balanced or not checked.
Compounds:
- a reduced flavin (MNXM728238; chebi:62787), C12H11N4O2*, charge 0, SMILES [*]N1C2=CC(C)=C(C)C=C2NC2=C1NC(=O)NC2=O
- O2 (MNXM735438; chebi:15379), O2, charge 0, SMILES O=O
- 2alpha-hydroxytaxusin (MNXM97388; chebi:190505), C28H40O9, charge 0, SMILES C=C1[C@@H](OC(C)=O)CC[C@@]2(C)[C@@H](OC(C)=O)[C@H](OC(C)=O)C3=C(C)[C@@H](OC(C)=O)C[C@@H]([C@@H](O)[C@H]12)C3(C)C
- an oxidized flavin (MNXM729100; chebi:60531), C12H8N4O2*, charge -1, SMILES [*]N1C2=CC(C)=C(C)C=C2N=C2C(=O)[N-]C(=O)N=C21
- 2alpha,7beta-dihydroxytaxusin (MNXM97387; chebi:190506), C28H40O10, charge 0, SMILES C=C1[C@@H](OC(C)=O)C[C@H](O)[C@@]2(C)[C@@H](OC(C)=O)[C@H](OC(C)=O)C3=C(C)[C@@H](OC(C)=O)C[C@@H]([C@@H](O)[C@H]12)C3(C)C
- H2O (WATER; mnx:WATER), H2O, charge 0, SMILES [H]O[H]

The same reaction in each source database:
- MetaCyc: 2alpha-hydroxytaxusin + a reduced [NADPH-hemoprotein reductase] + dioxygen => 2alpha, 7beta-dihydroxytaxusin + an oxidized [NADPH-hemoprotein reductase] + H2O

Names: taxoid 7beta-hydroxylase
EC numbers: 1.14.14.182 (taxoid 7beta-hydroxylase)
Source identifiers: MetaCyc RXN-13488
MetaNetX MNXR118119
